E3 ubiquitin ligase: dtl-b (denticleless E3 ubiquitin protein ligase homolog L homeolog)
Species: Xenopus laevis
Database: UbiBrowser, known E3 ligase substrates
Description: E3 family: Other

Substrates (1):
- pcna.S (proliferating cell nuclear antigen S homeolog): PMID 22199232
